phosphonoacetate hydrolase
EC 3.11.1.2
Class: Hydrolases > Acting on carbon-phosphorus bonds > Acting on carbon-phosphorus bonds (only sub-subclass identified to date)
Systematic name: phosphonoacetate phosphonohydrolase

Reaction
* phosphonoacetate + H2O = acetate + phosphate

Reactions in KEGG
* Phosphonoacetate + H2O <=> Acetate + Orthophosphate (R00318)

Substrates
* phosphonoacetate; H2O

Products
* acetate; phosphate

Pathways
* Phosphonate and phosphinate metabolism (map00440)
* Metabolic pathways (map01100)
* Microbial metabolism in diverse environments (map01120)

Comment
* A zinc-dependent enzyme. Belongs to the alkaline phosphatase superfamily of zinc-dependent hydrolases.

Orthologs
* phosphonoacetate hydrolase (phnA, K19670)

History
* EC 3.11.1.2 created 1999

References
* McGrath JW et al. The purification and properties of phosphonoacetate hydrolase, a novel carbon-phosphorus bond-cleavage enzyme from Pseudomonas fluorescens 23F. Eur J Biochem 234:225-30 (1995) PMID:8529644
